# SNARE complex (Snap25, Stx2, Vamp2)
Organism: Rattus norvegicus
Source: CORUM 5.0

Subunits:
- Snap25
- Stx2
- Vamp2